Pathway figure: Locus coeruleus norepinephrine (LC-NE) pathway degeneration in Alzheimer’s disease and atomoxetine inhibition of the NE transporter to restore NE regulation of memory
Paper: Atomoxetine Drug
Properties for Repurposing as a Candidate
Alzheimer’s Disease Therapeutic Agent. Laura L. Demsey, et al. ACS Pharmacol Transl Sci. 2025 Oct 03;8(11). PMC12624433, F1
Candidate Homo sapiens genes, from OCR of the figure and alias matching: TH, COMT, DDC, DBH

Caption: Locus coeruleus norepinephrine (LC-NE) pathway degeneration in Alzheimer’s disease and atomoxetine inhibition of the NE transporter to restore NE regulation of memory. (a) Degeneration of the LC-NE pathway and NE loss in AD. The LC-NE pathway innervates the cortex and hippocampus regions that regulate cognition and memory functions., In AD, degeneration of LC-NE neurons results in (1) loss of NE neurotransmitter in LC neurons due to neurodegeneration and (2) diminished NE in cortical and hippocampus brain regions that regulate cognition and memory functions. This (a) is adapted from Bari et al. (ref ); the article of ref is under the terms of the CC-BY-NC-SA license, which permits use in any medium with proper citation that is provided here. (b) Atomoxetine inhibits the NE transporter (NET) to elevate extracellular NE transmitter signaling to facilitate cognition and memory. Synaptic nerve terminals of LC-NE neurons produce and store NE, which is released upon neuronal activation. Extracellular NE at the synaptic cleft regulates adrenergic receptors that control cognition, memory, and related behaviors. NE actions are terminated by reuptake by the NE transporter (NET). In AD, the NE in nerve terminals of LC-NE neurons is diminished, which can be restored by atomoxetine inhibition of NET, to elevate extracellular NE to promote cognitive and memory functions
